# Igf1r
Organism: Mus musculus
Protein name: Insulin-like growth factor 1 receptor

Ligands in cell-cell communication lists:
Igf1 (Insulin-like growth factor 1): listed by Baccin 2020, Cain 2020, CellChatDB v2, CellTalkDB, ConnectomeDB2025, Ding 2016, LIANA mouse consensus, NicheNet v1, Skelly 2018, Yuzwa 2016; IGF signalling; secreted signaling; inferred from the human pair; GrowthFactor; secreted ligand; curators' verdict: correct; PMID 14604834, 28190785, 1852007, 2877871
Igf2 (Insulin-like growth factor 2): listed by Baccin 2020, Cain 2020, CellChatDB v2, CellTalkDB, ConnectomeDB2025, Ding 2016, LIANA mouse consensus, NicheNet v1, Skelly 2018, Yuzwa 2016; IGF signalling; secreted signaling; inferred from the human pair; GrowthFactor; secreted ligand; curators' verdict: correct; PMID 14604834, 8402902, 35304516, 9972281
Gpc3 (Glypican-3): listed by Baccin 2020, Cain 2020, CellTalkDB, ConnectomeDB2025, LIANA mouse consensus, Skelly 2018; inferred from the human pair; membrane ligand; curators' verdict: correct; PMID 18413366
Camp (Cathelicidin antimicrobial peptide): listed by Cain 2020, Ding 2016, LIANA mouse consensus, NicheNet v1, Skelly 2018; predicted
Cdh1 (Cadherin-1): listed by Baccin 2020, Cain 2020, CellTalkDB, LIANA mouse consensus, Skelly 2018; membrane ligand; curators' verdict: not expressed; PMID 29941485
Gnai2 (Guanine nucleotide-binding protein G(i) subunit alpha-2): listed by Cain 2020, CellTalkDB, LIANA mouse consensus, Skelly 2018; PMID 23186281
Ins2 (Insulin-2): listed by Baccin 2020, ConnectomeDB2025, LIANA mouse consensus, NicheNet v1; inferred from the human pair; predicted; secreted ligand; curators' verdict: not expressed; PMID 1851182
Kl (Klotho): listed by NicheNet v1, Yuzwa 2016; predicted
App (Amyloid-beta precursor protein): listed by NicheNet v1; predicted
Areg (Amphiregulin): listed by CellTalkDB; PMID 15033751
Cdh3 (Cadherin-3): listed by NicheNet v1; predicted
INS: listed by Yuzwa 2016
Igfbp7 (Insulin-like growth factor-binding protein 7): listed by ConnectomeDB2025; inferred from the human pair; PMID 23250396
Ins1 (Insulin-1): listed by Cain 2020
Itgb1 (Integrin beta-1): listed by NicheNet v1; predicted
Nampt (Nicotinamide phosphoribosyltransferase): listed by NicheNet v1; predicted
Wisp2: listed by NicheNet v1; predicted
Wnt3a (Protein Wnt-3a): listed by CellTalkDB; PMID 24298236